A KEGG ortholog group

Name of this ortholog: NOP protein chaperone 1
KEGG ortholog K26142
Symbol: NOPCHAP1

Genes in model organisms:
Homo sapiens (human): NOPCHAP1
Mus musculus (house mouse): Nopchap1
Arabidopsis thaliana (thale cress): AT1G71430
Rattus norvegicus (rat): Nopchap1
Oryza sativa japonica (Japanese rice): 4326609
